MNXR123440: reaction in the MetaNetX namespace

Reaction: gibberellin A12 + a reduced flavin + O2 = an oxidized flavin + gibberellin A53 + H2O
Not balanced or not checked.
Compounds:
- gibberellin A12 (MNXM496901; chebi:58627), C20H26O4, charge -2, SMILES C=C1C[C@]23C[C@H]1CC[C@H]2[C@]1(C)CCC[C@@](C)(C(=O)[O-])[C@H]1[C@@H]3C(=O)[O-]
- a reduced flavin (MNXM728238; chebi:62787), C12H11N4O2*, charge 0, SMILES [*]N1C2=CC(C)=C(C)C=C2NC2=C1NC(=O)NC2=O
- O2 (MNXM735438; chebi:15379), O2, charge 0, SMILES O=O
- an oxidized flavin (MNXM729100; chebi:60531), C12H8N4O2*, charge -1, SMILES [*]N1C2=CC(C)=C(C)C=C2N=C2C(=O)[N-]C(=O)N=C21
- gibberellin A53 (MNXM734814; chebi:143954), C20H26O5, charge -2, SMILES C=C1C[C@]23C[C@@]1(O)CC[C@H]2[C@]1(C)CCC[C@@](C)(C(=O)[O-])[C@H]1[C@@H]3C(=O)[O-]
- H2O (WATER; mnx:WATER), H2O, charge 0, SMILES [H]O[H]
EC numbers: 1.14.14

The same reaction in each source database:
- MetaCyc RXN1F-143: gibberellin A12 + a reduced [NADPH-hemoprotein reductase] + dioxygen => gibberellin A53 + an oxidized [NADPH-hemoprotein reductase] + H2O
